Organism: Homo sapiens
Source: Ramilowski location, location

Members (56):
ARC, ARFGEF2, ARHGEF15, ATCAY, ATXN1L, CAPRIN1, CNIH2, CNR2, CPEB1, CTTN, DAB2IP, ELFN1, EPHA4, EPHA5, EPHB1, EPHB2, EPHB3, FARP1, FGF13, GOPC, GRIA1, GRIA4, IGF2BP1, IL1RAPL1, KCND1, KCND2, KCND3, LAMP5, LRFN3, LYNX1, MINK1, MPDZ, NCDN, NGDN, NSMF, PALM, PALMD, PCDH8, PI4K2A, PLK2, PRKCG, RAB17, RACK1, RBM3, RGS14, SAMD4A, SARM1, SLURP2, SRCIN1, SYNDIG1
TAOK2, TPGS1, TRIM9, TTLL7, URI1, ZNF385A

Category: dendrite